TBC1D15: pathway-derived functional interactions
Reactome functional interaction network. Organism: Homo sapiens.

- TBC1D15 acts on [activation] RAB7A, RAB7B.